A compound

[Properties]
  Formula: C14H14O4
  Exact mass: 246.0892
  Mol weight: 246.26

[Reactions]
  this compound + [Reduced NADPH---hemoprotein reductase] + Oxygen <=> Angelicin + [Oxidized NADPH---hemoprotein reductase] + Acetone + 2 H2O (R09002, EC 1.14.14.148, 1.14.13.115)
  Osthenol <=> this compound (R12839)

[Pathways]
  Biosynthesis of various plant secondary metabolites (map00999)
  Biosynthesis of phenylpropanoids (map01061)
  Biosynthesis of secondary metabolites (map01110)

The compound described above: (+)-Columbianetin
KEGG compound C19707
Also called: (S)-Columbianetin

[Cross-references]
  CAS: 3804-70-4
  PubChem: 135626175
  KNApSAcK: C00029297
